AGER (Homo sapiens): relations recorded in PhosphoSitePlus

AGER has its phosphorylation controlled by ATM [PMID 21829704, 25002577, 28977635]; PRKCZ [PMID 21829704, 25002577, 28977635].